Reaction: NADP+ + Cholesterol <-> H+ + NADPH + 5-Cholesten-3-one (SABIO-RK)
MetaNetX Reaction: MNXR132106

Mesocricetus auratus: 11beta-hydroxysteroid dehydrogenase (EC 1.1.1.146), HSD11B1 (Q6R0J2). Source: Purification and characterization of hamster liver microsomal 7alpha-hydroxycholesterol dehydrogenase. Similarity to type I 11beta-hydroxysteroid dehydrogenase (PMID 9632680).
  - NADP+ + Cholesterol => NADPH + 5-Cholesten-3-one + H+; tissue liver